EC 4.1.2.50: 6-carboxytetrahydropterin synthase

Other names: CPH4 synthase
Class: Lyases (EC 4.-.-.-) > Carbon-carbon lyases (EC 4.1.-.-) > Aldehyde-lyases (EC 4.1.2.-)
Reaction catalysed:
- 7,8-dihydroneopterin 3'-triphosphate + H2O = 6-carboxy-5,6,7,8-tetrahydropterin + triphosphate + acetaldehyde + 2 H(+)
Rhea reactions: 7,8-dihydroneopterin 3'-triphosphate + H2O = 6-carboxy-5,6,7,8-tetrahydropterin + triphosphate + acetaldehyde + 2 H(+) (RHEA:27966)
Comments:
- Isolated from the bacteria Bacillus subtilis and Escherichia coli.
- The reaction is part of the biosynthesis pathway of queuosine.
- The enzyme from Escherichia coli can also convert 6-pyruvoyl-5,6,7,8-tetrahydropterin and sepiapterin to 6-carboxy-5,6,7,8-tetrahydropterin.
Cofactors recorded on its proteins: Zn(2+) (21)
Pathways recorded on its proteins:
- Purine metabolism; 7-cyano-7-deazaguanine biosynthesis (21)

Swiss-Prot proteins (21 in 21 organisms):
- Aquifex aeolicus (strain VF5): queD (O66626)
- Archaeoglobus fulgidus (strain ATCC 49558 / DSM 4304 / JCM 9628 / NBRC 100126 / VC-16): queD (O29809)
- Bacillus subtilis (strain 168): queD (O31676)
- Buchnera aphidicola subsp. Schizaphis graminum (strain Sg): queD (Q8K9D8)
- Escherichia coli (strain K12): queD (P65870)
- Escherichia coli O157:H7: queD (P65871)
- Haemophilus influenzae (strain ATCC 51907 / DSM 11121 / KW20 / Rd): queD (P44123)
- Halobacterium salinarum (strain ATCC 29341 / DSM 671 / R1): queD (B0R9W7)
- Helicobacter pylori (strain ATCC 700392 / 26695) (Campylobacter pylori): queD (O25587)
- Helicobacter pylori (strain J99 / ATCC 700824) (Campylobacter pylori J99): queD (Q9ZKR8)
- Methanocaldococcus jannaschii (strain ATCC 43067 / DSM 2661 / JAL-1 / JCM 10045 / NBRC 100440) (Methanococcus jannaschii): queD (Q58668)
- Methanothermobacter thermautotrophicus (strain ATCC 29096 / DSM 1053 / JCM 10044 / NBRC 100330 / Delta H) (Methanobacterium thermoautotrophicum): queD (O27296)
- Pyrococcus abyssi (strain GE5 / Orsay): queD (Q9UXZ4)
- Pyrococcus horikoshii (strain ATCC 700860 / DSM 12428 / JCM 9974 / NBRC 100139 / OT-3): queD (O59602)
- Rickettsia bellii (strain RML369-C): queD (Q1RHI6)
- Rickettsia conorii (strain ATCC VR-613 / Malish 7): queD (Q92J44)
- Rickettsia felis (strain ATCC VR-1525 / URRWXCal2) (Rickettsia azadi): queD (Q4UKI6)
- Rickettsia prowazekii (strain Madrid E): queD (Q9ZDY5)
- Rickettsia typhi (strain ATCC VR-144 / Wilmington): queD (Q68XI9)
- Shigella flexneri: queD (P65872)
- Synechocystis sp. (strain ATCC 27184 / PCC 6803 / Kazusa): queD (Q55798)
